abana
Rattus norvegicus, Comparative Toxicogenomics Database, MeSH C064613

Interactions in context:
- abana inhibits the reaction [Isoproterenol results in decreased expression of GSR] (PMID 12557918)
